irs1 (ZFIN:ZDB-GENE-030131-872)
GO-CAM causal activity model. Organism: Danio rerio.

Annotated activities:
- irs1 acts causally upstream of or within cellular response to hypoxia [mutant phenotype: PMID 29390112]